queuosine biosynthesis I (de novo)

Organisms with evidence: Escherichia coli str. K-12 substr. MG1655, Clostridioides difficile, Helicobacter pylori 26695
Source: MetaCyc

Identifier: PWY-6700
Pathway class: Queuosine Biosynthesis and Salvage
Linked pathways: preQ0 -> preQ0 biosynthesis
Expected taxonomic range: Bacteria

Reaction steps:
1. preQ0 + 2 NADPH + 3 H+ => preQ1 + 2 NADP+ (EC 1.7.1.13; RXN0-4022)
   enzyme: 7-cyano-7-deazaguanine reductase [Escherichia coli], encoded by queF (b2794); located in cytosol
2. a guanine34 in tRNA + preQ1 => a 7-aminomethyl-7-deazaguanosine34 in tRNA + guanine (EC 2.4.2.29; RXN0-1321)
   enzyme: preQ1 tRNA-ribosyltransferase [[Clostridium] difficile], encoded by tgt (Q183P1)
   enzyme: tRNA-guanine transglycosylase [Escherichia coli], encoded by tgt (b0406); cofactors: Zn2+; inhibited by methylmethanethiosulfonate, N-ethylmaleimide, FMPP (competitive), 7-methyl-preQ0 (competitive), dimethylsuberimidate, 5,5'-dithio-bis-2-nitrobenzoate, ethylacetimidate; located in cytosol
3. S-adenosyl-L-methionine + a 7-aminomethyl-7-deazaguanosine34 in tRNA => an epoxyqueuosine34 in tRNA + adenine + L-methionine + H+ (EC 2.4.99.17; RXN0-1342)
   enzyme: tRNA preQ1^34 S-adenosylmethionine ribosyltransferase-isomerase [Escherichia coli], encoded by queA (b0405); inhibited by sinefungin (competitive), S-adenosyl-L-homocysteine (competitive); located in cytosol
   enzyme: S-adenosylmethionine--tRNA ribosyltransferase-isomerase [[Clostridium] difficile], encoded by queA (CD630_28040); located in cytosol
4. an epoxyqueuosine34 in tRNA + a reduced unknown electron carrier => a queuosine34 in tRNA + an oxidized unknown electron carrier + H2O (EC 1.17.99.6; RXN-12104)
   enzyme: epoxyqueuosine reductase [Helicobacter pylori], encoded by queH (HP_0100); cofactors: a [4Fe-4S] iron-sulfur cluster
   enzyme: epoxyqueuosine reductase [Escherichia coli], encoded by queG (b4166); located in cytosol
   enzyme: epoxyqueuosine reductase [[Clostridium] difficile], encoded by cueH (Q189A8)

Genes (6): queF, tgt, queA, queH, queG, cueH
